McMYB12 Transcription Factors Co-regulate Proanthocyanidin and Anthocyanin Biosynthesis in Malus Crabapple
McMYB12 Transcription Factors Co-regulate Proanthocyanidin and Anthocyanin Biosynthesis in Malus Crabapple. Ji Tian, et al. Sci Rep. 2017;7:43715. PMC5334656, F1

Enzymes required for flavonol, anthocyanin synthesis: CHS, chalcone synthase; CHI, chalcone isomerase; FNS, flavone synthase; F3H, flavanone 3-hydroxylase; F3′H, flavonoid 3′-monooxygenase; DFR, dihydroflavonol 4-reductase; ANS, anthocyanidin synthase; UFGT, UDP-glucose flavonoid 3-O-glucosyl transferase; FLS, flavonol synthase; LAR1/LAR2, leucoanthocyanidin reductase; ANR, anthocyanidin reductase. ATs, anthocyanin acyl transferases; MTs, anthocyanin methyl transferases.
